MNXR133511: reaction in the MetaNetX namespace

Reaction: orotate (MNXM235) + Reduced 2,6-Dichlorophenolindophenol (MNXM3706) = (S)-dihydroorotate (MNXM252) + 2,6-dichloroindophenol (MNXM4271)
Mass and charge balanced.
EC numbers: 1.3.5.2 (dihydroorotate dehydrogenase (quinone)); 1.3.98.1 (dihydroorotate oxidase (fumarate))

The same reaction in each source database:
- SABIO-RK 7837: L-Dihydroorotate + 2,6-Dichloroindophenol = Orotate + Reduced 2,6-dichlorophenolindophenol
